anthranilate degradation III (anaerobic)

Source: MetaCyc pathway diagram

Identifier: 2AMINOBENZDEG-PWY

Processes:
1. coenzyme A + anthranilate + ATP <=> diphosphate + AMP + anthraniloyl-CoA
   catalysed by: benzoate-CoA ligase; anaerobic aminobenzoate-CoA ligase; anthranilate-CoA ligase; aerobic 2-aminobenzoate-CoA ligase type I; RauF; PqsA; benzoate-CoA ligase (anaerobic); aerobic 2-aminobenzoate-CoA ligase type 2
2. anthraniloyl-CoA <=> benzoyl-CoA + ammonium
   catalysed by: 2-aminobenzoyl-CoA reductase
